Caption: Model of the multifactorial regulation of malate and citrate metabolism during fleshy fruit ripening. Environmental factors, including temperature, water status, nitrate availability, and salinity stress strongly influence acidity throughout fruit development and ripening. These factors also modulate phytohormone signaling, which subsequently regulates the expression of genes governing malate and citrate metabolic pathways. Consequently, they further impact fruit quality attributes such as texture, flavor, postharvest shelf life, and bacterial resistance
Paper: Molecular orchestration of malate and citrate metabolism: regulatory networks governing organic acid dynamics and fruit quality attributes. Bei-Ling Fu, et al. Hortic Res. 2026 Feb;13(2). PMC12903474, F6
Pathway figure: The multifactorial regulation of malate and citrate metabolism during fleshy fruit ripening
